Relations of Homo sapiens lipoate in Recon X, through Pathway Commons
Pathway Commons derived these pairs by rule from the database's reactions. Any PMIDs belong to those reactions, and may not test the pair.

lipoate is produced from Lipoyllysine [PMID 2502979]; dehydroascorbide(1-) [PMID 11160563]; dihydrolipoate [PMID 11160563]; lipoyl-AMP(1-) [PMID 10103005].
lipoate is used to produce Lipoyllysine [PMID 2502979]; dehydroascorbide(1-) [PMID 11160563]; dihydrolipoate [PMID 11160563]; lipoyl-AMP(1-) [PMID 10103005].
lipoate reacts with L-ascorbate [PMID 11160563]; L-lysinium(1+) [PMID 2502979].